ISCA2-IBA57 mitochondrial iron-sulfur protein assembly complex
Organism: Homo sapiens
Complex Portal accession: CPX-2503
Assembly: Heterotetramer

Binds a [2Fe-2S] cluster which may then be inserted into mitochondrial target proteins. Receives the [2Fe-2S] cluster from GLRX5 complexes (CPX-6862, CPX-6863). The [2Fe-2S] cluster is extremely stable against oxidative degradation when bound to the ISCA2-IBA57 complex. The complex may also play a role in forming/repairing [4Fe-4S] clusters under aerobic cellular conditions by transferring one/two [2Fe-2S] clusters to mitochondrial target proteins which directly generate the [4Fe-4S] cluster.

Properties: Forms a dimer of dimers with ISCA2 homodimerizing thus exposing cysteine ligands on opposite sides which share the Fe-S cluster with IBA57. The facing cysteines structural model of ISCA2-IBA57 complex with only four cysteines available cannot assemble a [4Fe-4S] cluster on its own by receiving two [2Fe-2S] clusters from GLRX5, but can only receive and binds a single [2Fe-2S] cluster.

Gene Ontology: iron-sulfur cluster assembly complex (GO:1990229); mitochondrion (GO:0005739); protein maturation (GO:0051604)

Components:
Fe2S2 iron-sulfur cluster (CHEBI:49601), 2 copies
IBA57 (Iron-sulfur cluster assembly factor IBA57, mitochondrial, UniProt Q5T440), 2 copies
ISCA2 (Iron-sulfur cluster assembly 2 homolog, mitochondrial, UniProt Q86U28), 2 copies

Evidence: physical interaction evidence used in manual assertion (ECO:0000353); intact:EBI-25299994
References: PMID 31831856